MMP17 (Homo sapiens): relations recorded in Comparative Toxicogenomics Database

MMP17 is affected by 17beta-estradiol [PMID 23019147]; 4,4'-sulfonyldiphenol [PMID 34831106]; Aflatoxin B2 alpha [PMID 30157460]; Arsenic [PMID 25304211]; N(alpha)-methyl-L-tryptophan [PMID 31054353]; N-methyl-4-phenylpyridinium [PMID 24810058]; aflatoxin B1 [PMID 30157460]; arsenite(3-) [PMID 23974009]; benzo[a]pyrene [PMID 27901495]; bisphenol A [PMID 23019147, 31601247, 32156529, 34831106]; bisphenol F [PMID 34831106]; cadmium atom [PMID 24376830]; disodium selenite [PMID 18175754]; fulvestrant [PMID 31601247]; genistein [PMID 23019147, 32186404]; lead(0) [PMID 28903495]; ozone [PMID 35430440]; paclitaxel [PMID 18058816]; paracetamol [PMID 22230336]; tetrachloroethene [PMID 16010555]; valproic acid [PMID 19101580, 29154799].